Inflammatory pathways in myocardial infarction affected by obesity and related disorders
Myocardial Infarction in Murine Models of Obesity and Related Metabolic Disorders: The Role of Inflammation. Lotte Geerkens, et al. Int J Mol Sci. 2025 Dec;26(23). PMC12692487, F2

Inflammatory pathways in myocardial infarction affected by obesity and related disorders. In acute MI, damage-associated molecular patterns (DAMPs) are released from injured myocardium and bind to and activate pattern recognition receptors (PRRs) on resident cardiac cells. PRR-signaling leads to NF-kB and inflammasome activation with subsequent generation of pro-inflammatory cytokines, including IL-6, TNF-α, and IL-1β. At the onset of reperfusion, the Reperfusion Injury Salvage Kinase (RISK) pathway is activated, which consists of a cluster of prosurvival kinases, including PI3K-Akt, and MEK-ERK1/2, activated upon restoration of blood flow after ischemia to protect cardiomyocytes from apoptotic cell death. Obesity leads to a chronic low-grade inflammatory state with elevated cytokine levels in adipose tissue and systemically (leptin, IL-6, IL-1β, TNF-α), which activate circulating immune cells and cardiac resident cells. In the context of MI, increased leptin expression and release activate the leptin receptor, which lacks intrinsic kinase activity and recruits JAK(2) to its intracellular domain, which in turn can activate several intracellular canonical signaling pathways, depending on the context. In the early phase of I/R, leptin exerts cardioprotection via PI3K and STAT3 activation. In later phases of MI, chronic leptin signaling shifts toward pro-inflammatory and pro-fibrotic pathways via STAT3–JAK2 and via MAPK/ERK. In contrast, AMPK activation in obesity reduces MAPK activation during I/R and improves cardiomyocyte mitochondrial function. The pink arrows indicate where the negative obesity-related impact occurs. Abbreviations: CCL2 C-C Motif Chemokine Ligand 2, ROS reactive oxygen species, IL-1β Interleukin-1 beta, TNF-α Tumor necrosis factor alpha, IL-6 Interleukin-6, JAK/STAT Janus kinase/signal transducer and activator of transcription signaling pathway, MAPK Mitogen-activated protein kinase, PI3K Phosphoinositide 3-kinase, AMPK adenosine monophosphate-activated protein kinase, P phosphorylation, DAMPS Damage-associated molecular patterns, NF-κB Nuclear factor kappa B, RISK reperfusion injury salvage kinase, GPCR G protein-coupled receptor, MEK MAPK/ERK kinase mitogen-activated protein kinase/extracellular signal-regulated kinases, ERK1/2 extracellular signal-regulated kinase, AKT Protein kinase B, GSK3β Glycogen synthase kinase-3 beta, SR sarcoplasmic reticulum, PRR Pattern Recognition Receptor. Created in BioRender. Geerkens, L. (2025) https://BioRender.com/q4bugfd (accessed on 26 August 2025)

Automatic matches of the figure's words to Homo sapiens gene names (unchecked): GSK3B, IL1B, STAT3, CCL2
Automatic matches of the figure's words to Mus musculus gene names (unchecked): Gsk3b, cac, Stat3, Ccl2
